Organism: Pseudomonas putida KT2440
Source: RegPrecise 3
Regulator type: Transcription factor
Regulation mode: repressor
Size: 6 genes in 3 operons
Method: comparative genomics reconstruction; positions are relative to the first gene's start codon

Regulated operons:
- xdhA-xdhB-xdhC-guaD. Sites: TCTTGACCCTTGAGTCAGAA at -93 (score 5.2); TATTGACCTGCTAGACAGGT at -70 (score 4.7). Genes: xdhA (PP4278): Xanthine dehydrogenase, iron-sulfur cluster and FAD-binding subunit A (1.17.1.4); xdhB (PP4279): Xanthine dehydrogenase, molybdenum binding subunit (EC 1.17.1.4); xdhC (PP4280): XdhC protein (assists in molybdopterin insertion into xanthine dehydrogenase); guaD (PP4281): Guanine deaminase (EC 3.5.4.3).
- pbuT. Site: TCTTGACCCATAAGTCAACA at -114 (score 5.3). Genes: pbuT (PP4284): Xanthine/uracil permease.
- tsx. Site: AGCTGACTCAAAAGACAAAA at -74 (score 4.8). Genes: tsx (PP4293): Nucleoside-binding outer membrane protein.

Regulon: RutR3 regulon
Biological process: Pyrimidine utilization
Effector: Uracil
Regulator family: TetR
Regulator locus tag: PP4295
Regulog: RutR3 - Pseudomonadaceae
